LINC01703 (Homo sapiens): relations recorded in Comparative Toxicogenomics Database

LINC01703 is affected by benzo[e]pyrene [PMID 30157460]; methapyrilene [PMID 30157460].